LBX1
Organism: Homo sapiens
Identifier: P52954
Protein name: Transcription factor LBX1

Regulation collected from pathway and interaction resources:
SKOR1 (SKI family transcriptional corepressor 1) inhibits LBX1 [SIGNOR; PMID 15528197]
CTNNB1 (Catenin beta-1) induces transcription of LBX1 [TFactS; PMID 15579438]

Intercellular roles and location: intracellular